Potential therapeutic role for statins in respiratory disease
Potential therapeutic role for statins in respiratory disease. E Hothersall, et al. Thorax. 2006 Aug;61(8):729-734. PMC2104700, F1

Cholesterol biosynthesis pathway showing potential effects of inhibition of 3‐hydroxy‐3‐methylglutaryl coenzyme A (HMG‐CoA) reductase by statins, causing a decrease in prenylation of signalling molecules as well as derivatives from mevalonate and cholesterol.
